Organism: Homo sapiens
Source: HGNC, mainclass

Members (5):
IFNAR1, IFNAR2, IFNGR1, IFNGR2, IFNLR1

Category: Interferon receptors